TPD52L1 (tumor protein D52-like 1)
Signalling relations curated in SPIKE. Organism: Homo sapiens.

Interacts with: HDAC1 (IP) [PMID 16169070]; TPD52 (IP) [PMID 16189514]; MAL2 (IP) [PMID 16189514]; GPR135 (IP) [PMID 16169070]; TPD52L2 (Y2H) [PMID 17145710]; YWHAZ (Y2H) [PMID 12963375]; TPD52L3 (Y2H) [PMID 17145710]; EIF3J (IP) [PMID 16169070]; YWHAB (IP) [PMID 12963375, 16189514]